# Eci3 (Enoyl-CoA delta isomerase 3, peroxisomal, D3U0D8), Mus musculus

Lipid metabolism enzyme curated in SwissLipids (SLP:000001193). Curated reactions: 1.

1. 1 (3E)-nonenoyl-CoA => 1 (2E)-nonenoyl-CoA (RHEA:46069)